PI3K/AKT Signaling in Cancer

Organism: Homo sapiens
Source: Reactome R-HSA-2219528

Class IA PI3K is a heterodimer of a p85 regulatory subunit (encoded by PIK3R1, PIK3R2 or PIK3R3) and a p110 catalytic subunit (encoded by PIK3CA, PIK3CB or PIK3CD). In the absence of activating signals, the regulatory subunit stabilizes the catalytic subunit while inhibiting its activity. The complex becomes activated when extracellular signals stimulate the phosphorylation of the cytoplasmic domains of transmembrane receptors or receptor-associated proteins. The p85 regulatory subunit binds phosphorylated motifs of activator proteins, which induces a conformational change that relieves p85-mediated inhibition of the p110 catalytic subunit and enables PI3K to phosphorylate PIP2 to form PIP3. The phosphoinositide kinase activity of PI3K is opposed by the phosphoinositide phosphatase activity of PTEN.
PIP3 acts as a messenger that recruits PDPK1 (PDK1) and AKT (AKT1, AKT2 or AKT3) to the plasma membrane. PDPK1 also possesses a low affinity for PIP2, so small amounts of PDPK1 are always present at the membrane. Binding of AKT to PIP3 induces a conformational change that enables TORC2 complex to phosphorylate AKT at a conserved serine residue (S473 in AKT1). Phosphorylation at the serine residue enables AKT to bind to PDPK1 and exposes a conserved threonine residue (T308) that is phosphorylated by PDPK1. AKT phosphorylated at both serine and threonine residues dissociates from the plasma membrane and acts as a serine/threonine kinase that phosphorylates a number of cytosolic and nuclear targets involved in regulation of cell metabolism, survival and gene expression. For a recent review, please refer to Manning and Cantley, 2007.
Signaling by PI3K/AKT is frequently constitutively activated in cancer. This activation can be via gain-of-function mutations in PI3KCA (encoding catalytic subunit p110alpha), PIK3R1 (encoding regulatory subunit p85alpha) and AKT1. The PI3K/AKT pathway can also be constitutively activated by loss-of-function mutations in tumor suppressor genes such as PTEN.
Gain-of-function mutations activate PI3K signaling by diverse mechanisms. Mutations affecting the helical domain of PIK3CA and mutations affecting nSH2 and iSH2 domains of PIK3R1 impair inhibitory interactions between these two subunits while preserving their association. Mutations in the catalytic domain of PIK3CA enable the kinase to achieve an active conformation. PI3K complexes with gain-of-function mutations therefore produce PIP3 and activate downstream AKT in the absence of growth factors (Huang et al. 2007, Zhao et al. 2005, Miled et al. 2007, Horn et al. 2008, Sun et al. 2010, Jaiswal et al. 2009, Zhao and Vogt 2010, Urick et al. 2011). While AKT1 gene copy number, expression level and phosphorylation are often increased in cancer, only one low frequency point mutation has been repeatedly reported in cancer and functionally studied. This mutation represents a substitution of a glutamic acid residue with lysine at position 17 of AKT1, and acts by enabling AKT1 to bind PIP2. PIP2-bound AKT1 is phosphorylated by TORC2 complex and by PDPK1 that is always present at the plasma membrane, due to low affinity for PIP2. Therefore, E17K substitution abrogates the need for PI3K in AKT1 activation (Carpten et al. 2007, Landgraf et al. 2008).
Loss-of-function mutations affecting the phosphatase domain of PTEN are frequently found in sporadic cancers (Kong et al. 1997, Lee et al. 1999, Han et al. 2000), as well as in PTEN hamartoma tumor syndromes (PHTS) (Marsh et al. 1998). PTEN can also be inactivated by gene deletion or epigenetic silencing, or indirectly by overexpression of microRNAs that target PTEN mRNA (Huse et al. 2009). Cells with deficient PTEN function have increased levels of PIP3, and therefore increased AKT activity. For a recent review, please refer to Hollander et al. 2011.
Because of their clear involvement in human cancers, PI3K and AKT are targets of considerable interest in the development of small molecule inhibitors. Although none of the currently available inhibitors display preference for mutant variants of PIK3CA or AKT, several inhibitors targeting the wild-type kinases are undergoing clinical trials. These include dual PI3K/mTOR inhibitors, class I PI3K inhibitors, pan-PI3K inhibitors, and pan-AKT inhibitors. While none have yet been approved for clinical use, these agents show promise for future therapeutics. In addition, isoform-specific PI3K and AKT inhibitors are currently being developed, and may provide more specific treatments along with reduced side-effects. For a recent review, please refer to Liu et al. 2009.
Evidence (PubMed): 10555148, 20009532, 17626883, 18317450, 9326929, 18954143, 20713702, 10866302, 9467011, 17604717, 21478295, 19962665, 18079394, 19487573, 21430697, 16339315, 17611497, 19644473

Part of: Diseases of signal transduction by growth factor receptors and second messengers
Child pathways:
- Constitutive Signaling by AKT1 E17K in Cancer
- Constitutive Signaling by Aberrant PI3K in Cancer
- PTEN Loss of Function in Cancer

Genes (sub-pathways included) (113): AKT1, AKT1S1, AKT2, AKT3, AREG, BAD, BDNF, BTC, CASP9, CD19, CD28, CD80, CD86, CDKN1A, CDKN1B, CHUK, CREB1, EGF, EGFR, EPGN, ERBB2, ERBB3, ERBB4, EREG, ESR1, ESR2, FGF1, FGF10, FGF16, FGF17, FGF18, FGF19, FGF2, FGF20, FGF22, FGF23, FGF3, FGF4, FGF5, FGF6, FGF7, FGF8, FGF9, FGFR1, FGFR2, FGFR3, FGFR4, FLT3, FLT3LG, FOXO1, FOXO3, FOXO4, FOXO6, FRS2, FYN, GAB1, GAB2, GRB2, GSK3A, GSK3B, HBEGF, HGF, ICOS, IRS1, IRS2, KIT, KITLG, KL, KLB, LCK, MAPKAP1, MDM2, MET, MLST8, MTOR, NR4A1, NRG1, NRG2, NRG3, NRG4, NTF3, NTF4, NTRK2, NTRK3, PDGFA, PDGFB, PDGFRA, PDGFRB, PDPK1, PIK3AP1, PIK3CA, PIK3CB, PIK3CD, PIK3CG, PIK3R1, PIK3R2, PIK3R3, PIK3R5, PIK3R6, PRR5, PTEN, PTPN11, RAC1, RAC2, RHOG, RICTOR, RPS6KB2, SRC, STRN, TGFA, TRAT1, TSC2, VAV1